Organism: Streptococcus pneumoniae (strain Hungary19A-6)

Sub-pathway: L-tryptophan from chorismate
Step 2 of 5: Anthranilate phosphoribosyltransferase, gene trpD (SPH_1937), UniProt B1I7T0, EC 2.4.2.18
  N-(5-phospho-beta-D-ribosyl)anthranilate + diphosphate = 5-phospho-alpha-D-ribose 1-diphosphate + anthranilate [RHEA:11768]
  Cofactors: Mg(2+)
  Function: Catalyzes the transfer of the phosphoribosyl group of 5-phosphorylribose-1-pyrophosphate (PRPP) to anthranilate to yield N-(5'-phosphoribosyl)-anthranilate (PRA).
  Evidence for the pathway: by sequence model
Step 3 of 5: N-(5'-phosphoribosyl)anthranilate isomerase, gene trpF (SPH_1935), UniProt B1I7S8, EC 5.3.1.24
  N-(5-phospho-beta-D-ribosyl)anthranilate = 1-(2-carboxyphenylamino)-1-deoxy-D-ribulose 5-phosphate [RHEA:21540]
  Evidence for the pathway: by sequence model
Step 4 of 5: Indole-3-glycerol phosphate synthase, gene trpC (SPH_1936), UniProt B1I7S9, EC 4.1.1.48
  1-(2-carboxyphenylamino)-1-deoxy-D-ribulose 5-phosphate + H(+) = (1S,2R)-1-C-(indol-3-yl)glycerol 3-phosphate + CO2 + H2O [RHEA:23476]
  Evidence for the pathway: by sequence model
Step 5 of 5: Tryptophan synthase alpha chain, gene trpA (SPH_1932), UniProt B1I7S6, EC 4.2.1.20
  (1S,2R)-1-C-(indol-3-yl)glycerol 3-phosphate + L-serine = D-glyceraldehyde 3-phosphate + L-tryptophan + H2O [RHEA:10532]
  Evidence for the pathway: by sequence model
Step 5 of 5: Tryptophan synthase beta chain, gene trpB (SPH_1934), UniProt B1I7S7, EC 4.2.1.20
  (1S,2R)-1-C-(indol-3-yl)glycerol 3-phosphate + L-serine = D-glyceraldehyde 3-phosphate + L-tryptophan + H2O [RHEA:10532]
  Cofactors: pyridoxal 5'-phosphate
  Function: The beta subunit is responsible for the synthesis of L-tryptophan from indole and L-serine.
  Evidence for the pathway: by sequence model

Pathway: L-tryptophan biosynthesis (amino-acid biosynthesis) in Streptococcus pneumoniae (strain Hungary19A-6).
